# tyrosine aminotransferase
KEGG ortholog K00815
Symbol: TAT
EC: 2.6.1.5

[Reactions catalysed]
* L-Phenylalanine + 2-Oxoglutarate <=> Phenylpyruvate + L-Glutamate (R00694)
* L-Tyrosine + 2-Oxoglutarate <=> 3-(4-Hydroxyphenyl)pyruvate + L-Glutamate (R00734)
* 4-Methylthio-2-oxobutanoic acid + L-Glutamate <=> L-Methionine + 2-Oxoglutarate (R07396)

[Pathways]
* Ubiquinone and other terpenoid-quinone biosynthesis (map00130)
* Cysteine and methionine metabolism (map00270)
* Tyrosine metabolism (map00350)
* Phenylalanine metabolism (map00360)
* Phenylalanine, tyrosine and tryptophan biosynthesis (map00400)
* Novobiocin biosynthesis (map00401)
* Isoquinoline alkaloid biosynthesis (map00950)
* Tropane, piperidine and pyridine alkaloid biosynthesis (map00960)
* Metabolic pathways (map01100)
* Biosynthesis of secondary metabolites (map01110)

[Modules]
* Methionine salvage pathway (M00034)
* Tyrosine degradation, tyrosine => homogentisate (M00044)

[Diseases]
* Tyrosinemia (H00165)

[Functional classification]
* KEGG Orthology (KO) > Brite Hierarchies > Protein families: metabolism > Amino acid related enzymes
* Enzymes > 2. Transferases > 2.6  Transferring nitrogenous groups > 2.6.1  Transaminases > 2.6.1.5  tyrosine transaminase
* Amino acid related enzymes > Aminotransferase (transaminase) > Class I

[Genes in model organisms]
* Homo sapiens (human): TAT
* Mus musculus (house mouse): Tat
* Drosophila melanogaster (fruit fly): Tat
* Caenorhabditis elegans (nematode): tatn-1
* Arabidopsis thaliana (thale cress): TAT3, AT4G23590, AT4G28410, AT4G28420, AT5G36160, TAT7
* Rattus norvegicus (rat): Tat
* Danio rerio (zebrafish): tat
* Oryza sativa japonica (Japanese rice): 4329098, 4329101, 4340970, 4350712, 4351017

[Cross-references]
* COG: COG0079
* GO: 0004838

[References]
* Seralini GE et al. Cloning and expression of human tyrosine aminotransferase cDNA. Biochim Biophys Acta 1260:97-101 (1995) PMID:7999802
